Siwi levels reversibly regulate secondary piRISC biogenesis by affecting Ago3 body morphology in Bombyx mori
Siwi levels reversibly regulate secondary piRISC biogenesis by affecting Ago3 body morphology in Bombyx mori . Kazumichi M Nishida, et al. EMBO J. 2020 Oct 15;39(20):e105130. PMC7560202, F6

Primary Siwi‐piRISC is produced through the primary pathway (Nishida et al, ). The piRISC binds transposon mRNAs and cleaves them into pieces. Of those, one fragment is loaded onto unloaded Ago3, which is anchored to mitochondrial Papi with help from Vasa (Nishida et al, ). Zuc processes the RNA to give rise to mature Ago3‐piRISC. Vret associates with Ago3‐piRISC and assembles Ago3 bodies. During this process, the Vret–Ago3‐piRISC complex binds transposon transcripts in the antisense orientation. Unloaded Siwi enters into the bodies and joins the Vret–Ago3 complex. In this context, Ago3‐piRISC and unloaded Siwi are held in close proximity with assistance from two (or more) Vret molecules, facilitating secondary Siwi‐piRISC production in the ping‐pong cycle.
